Large-peptides (cpd27399) in ModelSEED biochemistry

Synonyms: a large peptide (>20 AA)

MetaCyc Large-peptides

Formed in:
- Globin-Fragments <=> Large-peptides (rxn21486)
- H2O + Globin-Fragments <=> 2 Large-peptides (rxn41543)
Consumed in:
- Large-peptides <=> Small-peptides (rxn21488)
- H2O + Large-peptides <=> 2 Small-peptides (rxn46153)